difloxacin
Bos taurus, Comparative Toxicogenomics Database, MeSH C047225

Interactions in context:
- 3-(6-isobutyl-9-methoxy-1,4-dioxo-1,2,3,4,6,7,12,12a-octahydropyrazino(1',2'-1,6)pyrido(3,4-b)indol-3-yl)propionic acid tert-butyl ester inhibits the reaction [ABCG2 protein polymorphism results in increased export of difloxacin] (PMID 21821808)
- 3-(6-isobutyl-9-methoxy-1,4-dioxo-1,2,3,4,6,7,12,12a-octahydropyrazino(1',2'-1,6)pyrido(3,4-b)indol-3-yl)propionic acid tert-butyl ester inhibits the reaction [ABCG2 protein results in increased export of difloxacin] (PMID 21821808)
- ABCG2 protein polymorphism results in increased export of difloxacin (PMID 21821808)
- ABCG2 protein results in increased export of difloxacin (PMID 21821808)
